Curated chemical-gene interactions, Comparative Toxicogenomics Database
Organism: Electrophorus electricus

The compound analog results in decreased activity of protein:
- ACHE (PMID 21319177)

The compound results in decreased activity of protein:
- ACHE (PMID 1909249)

Interactions in context:
- [Ibuprofen binds to the compound analog] which results in decreased activity of ACHE protein (PMID 21319177)
- [Indomethacin binds to the compound analog] which results in decreased activity of ACHE protein (PMID 21319177)

Compound: Neostigmine (MeSH D009388)
